Curated chemical-gene interactions, Comparative Toxicogenomics Database
Organism: Homo sapiens

Interactions in context:
- CAT protein affects the susceptibility to the compound (PMID 2943713)
- GSS gene mutant form results in increased susceptibility to the compound (PMID 3874843)

Compound: Misonidazole (MeSH D008920)
